4-(2-hydroxy-3-tert-butylaminopropoxy)-2-methylindole
Rattus norvegicus, Comparative Toxicogenomics Database, MeSH C038186

Effects on cell and tissue processes:
- 4-(2-hydroxy-3-tert-butylaminopropoxy)-2-methylindole inhibits the reaction [Hydrogen Peroxide results in increased membrane lipid catabolic process], in Liver, Subcellular Fractions (PMID 7474556)
- 4-(2-hydroxy-3-tert-butylaminopropoxy)-2-methylindole results in decreased membrane lipid catabolic process, in Heart, Subcellular Fractions (PMID 7474556)
